Methionine synthase (gene MTR, UniProt Q99707, HMDBP00160, locus 1q43); also called 5-methyltetrahydrofolate--homocysteine methyltransferase, MS, Vitamin-B12 dependent methionine synthase

Organism: Homo sapiens
EC: 2.1.1.13
Location: Cytoplasm
General function: Involved in cobalamin binding
Specific function: Catalyzes the transfer of a methyl group from methyl-cobalamin to homocysteine, yielding enzyme-bound cob(I)alamin and methionine. Subsequently, remethylates the cofactor using methyltetrahydrofolate (By similarity).
Domains: B12-binding (PF02310), B12-binding_2 (PF02607), Met_synt_B12 (PF02965), Pterin_bind (PF00809), S-methyl_trans (PF02574)

Reactions:
reaction R00946 (experimental data)
reaction R09365 (experimental data)

Associated metabolites:
Tetrahydrofolic acid; 5-Methyltetrahydrofolic acid; Homocysteine; L-Methionine (PMID 16618098, 16788729, 17052662, 17222188, 17615995); S-Adenosylmethionine; Cob(I)alamin; Cobalamin; FAD; Zinc; Pterin; Cob(II)alamin; Cobalt; Methylcobalamin; Cyanocobalamin (PMID 19904199, 18709879); Hydroxocobalamin (PMID 1744096, 9587031, 18565, 7599160, 3812589); Selenohomocysteine; 5-Methyltetrahydropteroyltri-L-glutamic acid; Selenomethionine; Tetrahydropteroyltri-L-glutamic acid

Pathways:
Cystathionine Beta-Synthase Deficiency (SMP00177); Cysteine and methionine metabolism (map00270); Glycine N-methyltransferase Deficiency (SMP00222); Glycine, serine and threonine metabolism (map00260); Homocystinuria-megaloblastic anemia due to defect in cobalamin metabolism, cblG complementation type (SMP00570); Hypermethioninemia (SMP00341); L-methionine biosynthesis via de novo pathway; Methionine Adenosyltransferase Deficiency (SMP00221); Methionine Metabolism (SMP00033); Methylenetetrahydrofolate Reductase Deficiency (MTHFRD) (SMP00340); One carbon pool by folate (map00670); S-Adenosylhomocysteine (SAH) Hydrolase Deficiency (SMP00214); Sarcosine Oncometabolite Pathway (SMP02313); Selenocompound metabolism (map00450)

Gene Ontology:
Biological process: cellular nitrogen compound metabolic process; xenobiotic metabolic process; methylation; nervous system development; protein methylation; sulfur amino acid metabolic process; tetrahydrofolate metabolic process; homocysteine metabolic process
Cellular component: cytosol
Component: intracellular; cell part
Function: cobalamin binding; methionine synthase activity; s-methyltransferase activity; homocysteine s-methyltransferase activity; ion binding; cation binding; vitamin binding; transferase activity; zinc ion binding; transition metal ion binding; catalytic activity; binding; metal ion binding; methyltransferase activity; transferase activity, transferring one-carbon groups
Molecular function: cobalamin binding; metal ion binding; methionine synthase activity; homocysteine S-methyltransferase activity; folic acid binding; zinc ion binding
Process: cellular aromatic compound metabolic process; metabolic process; pteridine and derivative metabolic process; sulfur amino acid metabolic process; sulfur amino acid biosynthetic process; methionine biosynthetic process; cellular amino acid metabolic process; cellular amino acid and derivative metabolic process; cellular metabolic process

References:
PMID 15489334, PMID 16710414, PMID 8968737, PMID 8968735, PMID 9013615, PMID 8968736, PMID 12375236, PMID 15979034